Curated chemical-gene interactions, Comparative Toxicogenomics Database
Organism: Sus scrofa

The compound results in decreased expression of mRNA:
- CCL2, CXCL8, IFNG, IL1B, IL6, TNF (PMID 21176401)

The compound results in decreased secretion of protein:
- CXCL8, IL1B (PMID 21176401)

Interactions in context:
- the compound affects the reaction [etoxazole affects the phosphorylation of AKT1 protein] (PMID 31744678)
- the compound inhibits the reaction [[fumonisin B1 co-treated with ochratoxin A] results in increased expression of BAX mRNA] (PMID 33905761)
- the compound inhibits the reaction [[fumonisin B1 co-treated with ochratoxin A] results in decreased expression of BCL2 mRNA] (PMID 33905761)
- the compound inhibits the reaction [[fumonisin B1 co-treated with ochratoxin A] results in increased expression of CASP3 mRNA] (PMID 33905761)
- the compound inhibits the reaction [[fumonisin B1 co-treated with ochratoxin A] results in increased expression of CASP3 protein] (PMID 33905761)
- the compound inhibits the reaction [[fumonisin B1 co-treated with ochratoxin A] results in increased expression of CASP3 protein modified form] (PMID 33905761)
- the compound inhibits the reaction [[fumonisin B1 co-treated with ochratoxin A] results in increased expression of CASP9 mRNA] (PMID 33905761)
- the compound inhibits the reaction [[fumonisin B1 co-treated with ochratoxin A] results in increased expression of CASP9 protein] (PMID 33905761)
- the compound inhibits the reaction [[fumonisin B1 co-treated with ochratoxin A] results in increased expression of CASP9 protein modified form] (PMID 33905761)
- the compound inhibits the reaction [3,4,3',4'-tetrachlorobiphenyl results in increased expression of CCL2 mRNA] (PMID 19265715)
- the compound inhibits the reaction [titanium dioxide results in increased expression of CCL2 mRNA] (PMID 23380242)
- the compound inhibits the reaction [Arecoline results in increased expression of FN1 protein] (PMID 26908192)
- [the compound co-treated with etoxazole] results in increased phosphorylation of MAPK1 protein (PMID 31744678)
- the compound inhibits the reaction [Ivermectin results in decreased phosphorylation of MAPK1 protein] (PMID 31400776)
- [the compound co-treated with etoxazole] results in increased phosphorylation of MAPK3 protein (PMID 31744678)
- the compound inhibits the reaction [Ivermectin results in decreased phosphorylation of MAPK3 protein] (PMID 31400776)
- the compound inhibits the reaction [etoxazole results in increased phosphorylation of MAPK8 protein] (PMID 31744678)
- the compound promotes the reaction [Ivermectin results in decreased phosphorylation of MAPK8 protein] (PMID 31400776)
- the compound promotes the reaction [Ivermectin results in decreased phosphorylation of MAPK9 protein] (PMID 31400776)
- the compound affects the reaction [etoxazole affects the phosphorylation of RPS6 protein] (PMID 31744678)
- the compound inhibits the reaction [Ivermectin results in decreased phosphorylation of RPS6KA1 protein] (PMID 31400776)
- the compound affects the reaction [etoxazole affects the phosphorylation of RPS6KB1 protein] (PMID 31744678)
- the compound inhibits the reaction [Arecoline results in increased expression of SERPINE1 protein] (PMID 26908192)
- the compound inhibits the reaction [Arecoline results in increased expression of TGFB1 mRNA] (PMID 26908192)
- the compound inhibits the reaction [titanium dioxide results in increased expression of VCAM1 mRNA] (PMID 23380242)

Effects on cell and tissue processes:
- the compound inhibits the reaction [[fumonisin B1 co-treated with ochratoxin A] results in increased JNK cascade], in Kidney, Cell Line (PMID 33905761)
- the compound inhibits the reaction [Ivermectin results in increased negative regulation of cell population proliferation], in Trophoblasts, Cells, Cultured (PMID 31400776)
- the compound inhibits the reaction [Ivermectin results in increased negative regulation of cell population proliferation], in Uterus, Epithelial Cells, Cells, Cultured (PMID 31400776)
- the compound inhibits the reaction [[fumonisin B1 co-treated with ochratoxin A] results in increased positive regulation of apoptotic process], in Kidney, Cell Line (PMID 33905761)

Compound: pyrazolanthrone (MeSH C432165)
